MNXR167121: reaction in the MetaNetX namespace

Reaction: 1-hexadecanoyl-2-(9Z,12Z-octadecadienoyl)-sn-glycero-3-phosphocholine + CoA = 1-hexadecanoyl-sn-glycero-3-phosphocholine + (9Z,12Z)-octadecadienoyl-CoA
Mass and charge balanced.
Compounds:
- 1-hexadecanoyl-2-(9Z,12Z-octadecadienoyl)-sn-glycero-3-phosphocholine (MNXM1107143; chebi:73002), C42H80NO8P, charge 0, SMILES CCCCC/C=C\C/C=C\CCCCCCCC(=O)O[C@H](COC(=O)CCCCCCCCCCCCCCC)COP(=O)([O-])OCC[N+](C)(C)C
- CoA (MNXM727276; chebi:57287), C21H32N7O16P3S, charge -4, SMILES CC(C)(COP(=O)([O-])OP(=O)([O-])OC[C@H]1O[C@@H](N2C=NC3=C2N=CN=C3N)[C@H](O)[C@@H]1OP(=O)([O-])[O-])[C@@H](O)C(=O)NCCC(=O)NCCS
- 1-hexadecanoyl-sn-glycero-3-phosphocholine (MNXM1107742; chebi:72998), C24H50NO7P, charge 0, SMILES CCCCCCCCCCCCCCCC(=O)OC[C@@H](O)COP(=O)([O-])OCC[N+](C)(C)C
- (9Z,12Z)-octadecadienoyl-CoA (MNXM735506; chebi:57383), C39H62N7O17P3S, charge -4, SMILES CCCCC/C=C\C/C=C\CCCCCCCC(=O)SCCNC(=O)CCNC(=O)[C@H](O)C(C)(C)COP(=O)([O-])OP(=O)([O-])OC[C@H]1O[C@@H](N2C=NC3=C2N=CN=C3N)[C@H](O)[C@@H]1OP(=O)([O-])[O-]

The same reaction in each source database:
- Rhea 35995: (9Z,12Z)-octadecadienoyl-CoA + 1-hexadecanoyl-sn-glycero-3-phosphocholine = 1-hexadecanoyl-2-(9Z,12Z-octadecadienoyl)-sn-glycero-3-phosphocholine + CoA
